Regulon: MalR regulon
Species: Streptococcus mitis B6
Database: RegPrecise 3
Biological process: Maltose utilization; Maltodextrin utilization
Effector: Maltose
Regulator family: LacI
Regulator locus tag: smi_0129
Regulog: MalR - Streptococcaceae
Regulator type: Transcription factor
Regulation mode: repressor
Size: 11 genes in 7 operons
Method: comparative genomics reconstruction; positions are relative to the first gene's start codon

Regulated operons:
- ptsG-rgfB. Site: AAGTGCAAACGTTTTCGTAA at -54 (score 5.9). Genes: ptsG (smi_1404): PTS system glucose-specific EIICBA component (EC 2.7.1.69); rgfB (smi_1403): Exodeoxyribonuclease III (EC 3.1.11.2).
- dexB. Site: TTAGGCAAACGCTTGCATAA at -75 (score 6.1). Genes: dexB (smi_1761): Glucan 1,6-alpha-glucosidase (EC 3.2.1.70).
- amyA2. Site: TTACGCAAACGTTTGAGTAA at -74 (score 5.9). Genes: amyA2 (smi_0750): Cytoplasmic alpha-amylase (EC 3.2.1.1).
- pulA. Site: TCGAGAAAACGCTTGCATAT at -72 (score 4.9). Genes: pulA (smi_1848): Pullulanase (EC 3.2.1.41).
- malX-malC-malD. Site: AAAGGAAAACGTTTGCGTTT at -61 (score 5.5). Genes: malX (smi_0133): Maltose/maltodextrin ABC transporter, substrate-binding protein; malC (smi_0132): Maltose/maltodextrin ABC transporter, permease protein 1; malD (smi_0131): Maltose/maltodextrin ABC transporter, permease protein 2.
- nepU. Site: TTATGAAAACGTTTGCGTAA at -51 (score 6.3). Genes: nepU (smi_1104): Neopullulanase (EC 3.2.1.135).
- malM-malP. Sites: TTGAGAAAACGATTGCCTAA at -273 (score 5); TAACGCAAACGTTTGCGTTC at -63 (score 6). Genes: malM (smi_0134): 4-alpha-glucanotransferase (amylomaltase) (EC 2.4.1.25); malP (smi_0135): Maltodextrin phosphorylase (EC 2.4.1.1).
